Notch and AMPK signaling pathways in PH
Signaling pathways and targeted therapy for pulmonary hypertension. Joseph Adu-Amankwaah, et al. Signal Transduct Target Ther. 2025;10(NA). PMC12209467, F6

Notch and AMPK signaling pathways in PH. a Notch signaling pathway and targeted therapy in PH. BMPR2 mutations in PASMCs increase TNF, reducing BMPR2 and activating Notch2. Hypoxia induces the expression of lncRNA Tug1, which activates Notch1 signaling, thereby promoting the migration of PASMCs. Notch3 activation leads PASMC migration. Additionally, it can cause the release of NICD3, which downregulates p27kip1, further enhancing PASMC proliferation. In PAECs, DLL4 nAbs impair barrier function, and hypoxia activates Notch1 to promote proliferation. Notch signaling contributes to PH, with anti-TNF and Propylthiouracil as potential therapies. PASMC pulmonary artery smooth muscle cell, BMPR2 bone morphogenetic protein receptor type 2, TNF tumor necrosis factor, miR microRNA, PAH pulmonary arterial hypertension, Notch1/2/3 Notch receptors 1/2/3, FOXC1 forkhead box C1, NICD Notch intracellular domain, SKP2 S-phase kinase-associated protein 2, Hes1 hairy and enhancer of split 1, p27kip1 cyclin-dependent kinase inhibitor 1B, PAEC pulmonary artery endothelial cell, DLL4 Delta-like ligand 4, N1-ICD Notch1 intracellular domain, p21 cyclin-dependent kinase inhibitor 1A, Bcl-2 B-cell lymphoma 2, survivin Baculoviral IAP repeat-containing 5, HPAH heritable pulmonary arterial hypertension, lncRNA long non-coding RNA, Tug1 taurine-upregulated gene 1. b AMPK signaling pathway and targeted therapy in PH. In hypoxia-PH, miR-663b is upregulated in macrophages, releasing exosomes that suppress AMPK in PASMCs, driving inflammation, oxidative stress, and proliferation. In IPAH PASMCs, NOX4 activates mTOR, inhibiting AMPK and promoting proliferation. In PAECs, suppressed AMPK in PPHN impairs angiogenesis and mitochondrial function. Metformin upregulate AMPK, mitigating PH progression. AMPK AMP-activated protein kinase, PH pulmonary hypertension, PASMC pulmonary artery smooth muscle cell, PAEC pulmonary artery endothelial cell, miR microRNA, IPAH idiopathic pulmonary arterial hypertension, NOX4 NADPH oxidase 4, mTOR mechanistic target of rapamycin, SIRT1 sirtuin 1, YAP Yes-associated protein, FOXM1 forkhead box M1, Cyclin D cyclin D1, Gal-3 galectin-3, PGC-1α peroxisome proliferator-activated receptor gamma coactivator 1-alpha, ETC electron transport chain, PPHN persistent pulmonary hypertension of the newborn, ATP adenosine triphosphate, PAH pulmonary arterial hypertension

Text mining of the figure suggests these Homo sapiens genes: BMPR2, TNF, SRC, TUG1, FOXC1, NOTCH1, NOTCH3, NOTCH2, SKP2, HES1, DLL4, SIRT1, MTOR, NOX4, FOXM1, PAH
